Dinitrochlorobenzene (cpd10096) in ModelSEED biochemistry

formula C6H3ClN2O4, charge 0, mass 202.0; SMILES O=[N+]([O-])c1ccc(Cl)c([N+](=O)[O-])c1; InChIKey VYZAHLCBVHPDDF-UHFFFAOYSA-N

Synonyms: 1,3-Dinitro-4-chlorobenzene; 1-Chloro-2,4-dinitrobenzene; 1-Chloro-2,4-dinitrobenzol; 1-chloro-2,4-dinitrobenzene; 2,4-Dinitro-1-chlorobenzene; 2,4-Dinitrochlorobenzene; 2,4-Dinitrophenyl chloride; 4-Chloro-1,3-dinitrobenzene

KEGG C14397; MetaCyc 1-CHLORO-24-DINITROBENZENE; ChEBI 34718

Formed in:
- H+ + Cl- => GSH + Dinitrochlorobenzene (rxn42917)
Consumed in:
- GSH + Dinitrochlorobenzene <=> H+ + Cl- + S-(2,4-Dinitrophenyl)glutathione (rxn19877, EC 2.5.1.18)